ALK2 signaling events
Source: NCI Pathway Interaction Database, through Pathway Commons. Organism: Homo sapiens.
These relations were computed from reaction records, so a cited paper may support only one of the underlying steps.

Network:
BMP7 changes the state of SMAD1 [PMID 9748228, 9920917, 10716993, 11376112, 11376113, 11927558 and 7 more].
BMPR2 changes the state of SMAD1 [PMID 8653785, 9136927, 9748228, 9920917, 10504300, 10716993 and 13 more]; SMAD5 [PMID 8653785, 9136927, 9442019, 9748228, 9920917, 10504300 and 15 more]; SMAD9 [PMID 8653785, 9136927, 9748228, 9920917, 10716993, 10814522 and 14 more].
ACVR1 controls phosphorylation of SMAD1, SMAD5, SMAD9 [PMID 9748228, 9920917, 10716993, 11376112, 11376113, 11752631 and 9 more].
Each of AMH, AMHR2, BMP7 controls phosphorylation of SMAD1, SMAD5, SMAD9 [PMID 9748228, 9920917, 10716993, 11376112, 11376113, 11927558 and 6 more].
BMPR2 controls phosphorylation of SMAD1 [PMID 9748228, 9920917, 10504300, 10716993, 11376112, 11376113 and 10 more]; SMAD5 [PMID 9442019, 9748228, 9920917, 10504300, 10716993, 11376112 and 12 more]; SMAD9 [PMID 9748228, 9920917, 10716993, 10814522, 11376112, 11376113 and 11 more].
Each of SMAD1, SMAD4, SMAD5, SMAD9 controls expression of TLX2 [PMID 9748228, 11376112, 11376113].
Found in complexes with one another: ACVR1, AMH, AMHR2 [PMID 11752591].
Found in complexes with one another: ACVR1, BMP7, BMPR2 [PMID 11752591, 15871923].
Found in complexes with one another: ACVR1, FKBP1A.
Found in complexes with one another: SMAD1, SMAD4 [PMID 10232991, 10775259, 11752591, 14681455, 15871923, 16123801 and 1 more].
Found in complexes with one another: SMAD4, SMAD5 [PMID 11752591, 15871923, 16123801].
Found in complexes with one another: SMAD4, SMAD9 [PMID 11752591, 15871923, 16123801].

Genes (11): ACVR1, AMH, AMHR2, BMP7, BMPR2, FKBP1A, SMAD1, SMAD4, SMAD5, SMAD9, TLX2